Pathway: glycerophospholipid metabolism
Organism: Vibrio cholerae serotype O1 (strain M66-2)

Class: Membrane lipid metabolism

Member: Glycerol-3-phosphate dehydrogenase [NAD(P)+], gene gpsA (VCM66_2571), UniProt C3LRW2, EC 1.1.1.94
  dihydroxyacetone phosphate + NADH + H(+) => sn-glycerol 3-phosphate + NAD(+) [RHEA:11092]
  dihydroxyacetone phosphate + NADPH + H(+) => sn-glycerol 3-phosphate + NADP(+) [RHEA:11096]
  Location: Cytoplasm
  Function: Catalyzes the reduction of the glycolytic intermediate dihydroxyacetone phosphate (DHAP) to sn-glycerol 3-phosphate (G3P), the key precursor for phospholipid synthesis.
  Evidence for the pathway: by sequence model
